3-acylpyruvate acylhydrolase
KEGG reaction R00543

[Equation]
3-Acylpyruvate + H2O <=> Carboxylate + Pyruvate

[Compounds]
- H2O (C00001, H2O)
- Pyruvate (C00022, C3H4O3)
- Carboxylate (C00060, CO2R)
- 3-Acylpyruvate (C02119, C4H3O4R)

[Substrate-product pairs]
- Pyruvate / 3-Acylpyruvate (RC00326)
- Carboxylate / 3-Acylpyruvate (RC00327)

[Enzymes]
- acylpyruvate hydrolase (EC 3.7.1.5)

[Cross-references]
- RHEA: 19012
